ANKRD6 (ankyrin repeat domain 6)
Signalling relations curated in SPIKE. Organism: Homo sapiens.

- Downstream: ANKRD6 activates (+) CSNK1E by physical interaction [Schwarz-Romond 2002, PMID 12183362]
- Downstream: ANKRD6 activates (+) DVL1 by physical interaction. Zebrafish [Moeller 2006, PMID 17032765]
- Interacts with: RAB5IF (Y2H) [PMID 17145710]; DVL1 [PMID 17032765]; CSNK1E [PMID 12183362]